Organism: Homo sapiens

Receptors in cell-cell communication lists:
- CD59 (CD59 glycoprotein): listed by ConnectomeDB2025; PMID 16844690

Ligand: C9
Protein name: Complement component C9